# Enoxacin
KEGG compound C06979

[Properties]
- Formula: C15H17FN4O3
- Exact mass: 320.1285
- Mol weight: 320.32

[Comment]
- Same as: D00310

[Cross-references]
- CAS: 74011-58-8
- PubChem: 9193
- ChEBI: 157175
- NIKKAJI: J20.568K
